EC 2.1.1.254: erythromycin 3''-O-methyltransferase (BRENDA)
Reaction: S-adenosyl-L-methionine + erythromycin C = S-adenosyl-L-homocysteine + erythromycin A
Class: Transferases > Transferring one-carbon groups > Methyltransferases
Synonyms: EryG
BRENDA pathways: macrolide antibiotic biosynthesis
KEGG pathways: Biosynthesis of 12-, 14- and 16-membered macrolides; Biosynthesis of secondary metabolites
MetaCyc pathways: erythromycin A biosynthesis

Protein in Saccharopolyspora erythraea: eryG (A4F7P5) [Chen 2008, Weber 1989, Paulus 1990, Reeves 1999, Summers 1997, Haydock 1991]
Reaction and mechanism in Saccharopolyspora erythraea: S-adenosyl-L-methionine + erythromycin C = S-adenosyl-L-homocysteine + erythromycin A ((1)) [Paulus 1990]
Natural substrates and products in Saccharopolyspora erythraea: S-adenosyl-L-methionine + erythromycin C -> S-adenosyl-L-homocysteine + erythromycin A [Paulus 1990]; S-adenosyl-L-methionine + erythromycin D -> S-adenosyl-L-homocysteine + erythromycin B [Paulus 1990]
Function in Saccharopolyspora erythraea: malfunction (disruption of the transcription unit, herein designated eryG, by insertion of an integrational plasmid vector, causes a block at the terminal step in the biosynthesis of erythromycin, the conversion of erythromycin C to A by 0-methylation) [Weber 1989]; malfunction (eryG mutant strain lacks detectable erythromycin O-methyltransferase activity with erythromycin C, erythromycin D, or the analogs 2-norerythromycin C and 2-norerythromycin D as substrates) [Paulus 1990]; physiological function (the enzyme catalyzes all of the 3''-O-methylation reactions of the erythromycin biosynthetic pathway in Saccharopolyspora erythraea) [Paulus 1990]; malfunction (the eryG mutation affects the conversion of L-mycarose to L-cladinose) [Summers 1997]
Cloning in Saccharopolyspora erythraea: introduction of additional eryK and eryG genes into Saccharopolyspora erythraea shows significant impacts on their transcription levels and enhances the biotransformation process from erythromycin D to erythromycin A with gene dose effects. At the eryK/eryG copy number ratio of 3:2 as well as their resultant transcript ratio of around 2.5:1 to 3.0:1, erythromycin B and erythromycin C are nearly completely eliminated and accordingly converted to erythromycin A [Chen 2008]; expression in Escherichia coli [Paulus 1990]
Names used in Saccharopolyspora erythraea: EryG [Chen 2008, Weber 1989, Paulus 1990, Summers 1997, Haydock 1991]

References:
[Chen 2008] Chen, Y.; Deng, W.; Wu, J.; Qian, J.; Chu, J.; Zhuang, Y.; Zhang, S.; Liu, W. Genetic modulation of the overexpression of tailoring genes eryK and eryG leading to the improvement of erythromycin A purity and production in Saccharopolyspora erythraea fermentation (2008), Appl. Environ. Microbiol., 74, 1820-1828.
[Weber 1989] Weber, J.M.; Schoner, B.; Losick, R. Identification of a gene required for the terminal step in erythromycin A biosynthesis in Saccharopolyspora erythraea (Streptomyces erythreus) (1989), Gene, 75, 235-241.
[Paulus 1990] Paulus, T.J.; Tuan, J.S.; Luebke, V.E.; Maine, G.T.; DeWitt, J.P.; Katz, L. Mutation and cloning of eryG, the structural gene for erythromycin O-methyltransferase from Saccharopolyspora erythraea, and expression of eryG in Escherichia coli (1990), J. Bacteriol., 172, 2541-2546.
[Reeves 1999] Reeves, A.R.; English, R.S.; Lampel, J.S.; Post, D.A.; Vanden Boom, T.J. Transcriptional organization of the erythromycin biosynthetic gene cluster of Saccharopolyspora erythraea (1999), J. Bacteriol., 181, 7098-7106.
[Summers 1997] Summers, R.G.; Donadio, S.; Staver, M.J.; Wendt-Pienkowski, E.; Hutchinson, C.R., Katz, L. Sequencing and mutagenesis of genes from the erythromycin biosynthetic gene cluster of Saccharopolyspora erythraea that are involved in L-mycarose and D-desosamine production (1997), Microbiology, 143, 3251-3262.
[Haydock 1991] Haydock, S.F.; Dowson, J.A.; Dhillon, N.; Roberts, G.A.; Cortes, J.; Leadlay, P.F. Cloning and sequence analysis of genes involved in erythromycin biosynthesis in Saccharopolyspora erythraea: sequence similarities between EryG and a family of S-adenosylmethionine-dependent methyltransferases (1991), Mol. Gen. Genet., 230, 120-128.